ClpX complex, hexameric (ATP-dependent Clp protease ATP-binding subunit clpX-like, mitochondrial, CLPX, UniProt O76031)

Organism: Homo sapiens

Function
ATP-dependent specificity component of the Clp protease complex. Hydrolyzes ATP. Targets specific substrates for degradation by the Clp complex. Can perform chaperone functions in the absence of CLPP. Enhances the DNA-binding activity of TFAM and is required for maintaining a normal mitochondrial nucleoid structure.